Thiamine diphosphate biosynthesis in Azorhizobium caulinodans (strain ATCC 43989 / DSM 5975 / JCM 20966 / LMG 6465 / NBRC 14845 / NCIMB 13405 / ORS 571)

Class: Cofactor biosynthesis

Member: Thiazole synthase, gene thiG (AZC_3552), UniProt A8IEY6, EC 2.8.1.10
  [ThiS sulfur-carrier protein]-C-terminal-Gly-aminoethanethioate + 2-iminoacetate + 1-deoxy-D-xylulose 5-phosphate = [ThiS sulfur-carrier protein]-C-terminal Gly-Gly + 2-[(2R,5Z)-2-carboxy-4-methylthiazol-5(2H)-ylidene]ethyl phosphate + 2 H2O + H(+) [RHEA:26297]
  Location: Cytoplasm
  Function: Catalyzes the rearrangement of 1-deoxy-D-xylulose 5-phosphate (DXP) to produce the thiazole phosphate moiety of thiamine. Sulfur is provided by the thiocarboxylate moiety of the carrier protein ThiS. In vitro, sulfur can be provided by H(2)S.
  Evidence for the pathway: by sequence model

Sub-pathway: thiamine phosphate from 4-amino-2-methyl-5-diphosphomethylpyrimidine and 4-methyl-5-(2-phosphoethyl)-thiazole
Step 1 of 1: Thiamine-phosphate synthase, gene thiE (AZC_0079), UniProt A8IGE6, EC 2.5.1.3
  2-[(2R,5Z)-2-carboxy-4-methylthiazol-5(2H)-ylidene]ethyl phosphate + 4-amino-2-methyl-5-(diphosphooxymethyl)pyrimidine + 2 H(+) = thiamine phosphate + CO2 + diphosphate [RHEA:47844]
  2-(2-carboxy-4-methylthiazol-5-yl)ethyl phosphate + 4-amino-2-methyl-5-(diphosphooxymethyl)pyrimidine + 2 H(+) = thiamine phosphate + CO2 + diphosphate [RHEA:47848]
  4-methyl-5-(2-phosphooxyethyl)-thiazole + 4-amino-2-methyl-5-(diphosphooxymethyl)pyrimidine + H(+) = thiamine phosphate + diphosphate [RHEA:22328]
  Cofactors: Mg(2+)
  Function: Condenses 4-methyl-5-(beta-hydroxyethyl)thiazole monophosphate (THZ-P) and 2-methyl-4-amino-5-hydroxymethyl pyrimidine pyrophosphate (HMP-PP) to form thiamine monophosphate (TMP).
  Evidence for the pathway: by sequence model
